Drug: Pentrinitrol (USAN)
KEGG drug D05430
Also called: Petrin (TN)

Properties
Formula: C5H9N3O10
Exact mass: 271.0288
Mol weight: 271.14

Efficacy
Vasodilator (coronary)

Class
Cardiovascular agent
DG01657  Nitrovasodilator

Classification
Drug groups > Cardiovascular agent > DG01657  Nitrovasodilator

Comment
Organic nitrate

Cross-references
CAS: 1607-17-6
PubChem: 47207101
LigandBox: D05430
NIKKAJI: J7.529I
